MNXR160694: Photon absorption (580-600nm)

Reaction: Photon (580nm-600nm) (MNXM1093989) [side 1] + (3Z)-Phycocyanobilin (MNXM1094002) [side 2] = Excited phycocyanin (MNXM1094003) [side 2]
Not balanced or not checked. Transport between compartments.
Compounds:
- Photon (580nm-600nm) (MNXM1093989; biggM:photon590)
- (3Z)-Phycocyanobilin (MNXM1094002; biggM:phycy)
- Excited phycocyanin (MNXM1094003; biggM:phycy_exc)

The same reaction in each source database:
- BiGG PHOA590um (Photon absorption (580-600nm)): Excited phycocyanin [cytosol] = (3Z)-Phycocyanobilin [cytosol] + Photon (580nm-600nm) [extracellular]
